Type: protein
Organism: Homo sapiens

Curated causal relations that act on it:
1. CCDC102B (Coiled-coil domain-containing protein 102B) up-regulates the activity of [this protein] by binding.
  Evidence (PMID 30404835): CCDC102B is recruited to the centrosome by C-Nap1 (also known as CEP250) and interacts with the centrosome linker components [this protein] and LRRC45. CCDC102B decorates and facilitates the formation of [this protein] filaments. Furthermore, CCDC102B is phosphorylated by Nek2A (an isoform encoded by NEK2) and is disassociated from the centrosome at the onset of mitosis.
2. LRRC45 (Leucine-rich repeat-containing protein 45) up-regulates the activity of [this protein] by binding.
  Evidence (PMID 24035387; Homo sapiens, HeLa cell): Here, we show that LRRC45 is a centrosome linker that localizes at the proximal ends of the centrioles and forms fiber-like structures between them. Depletion of LRRC45 results in centrosome splitting during interphase. LRRC45 interacts with C-Nap1 and [this protein]
3. CDK2 (Cyclin-dependent kinase 2) down-regulates [this protein] by phosphorylation at Ser1460 (APRPVPGsPARDAPA).
  Evidence (PMID 22610972; Homo sapiens): Finally, phosphorylation of tax1bp2 at serine-763 by cyclin-dependent kinase (cdk)2 abolished the tax1bp2-mediated p38 activation and tumor-suppressive activity, indicating that tax1bp2 can adapt cdk2 signaling to the p38/p53/p21 pathway.

Regulated entity: CROCC
Identifier: Q5TZA2
Protein name: Rootletin